EC 1.18.1.2: ferredoxin-NADP+ reductase (BRENDA) (part 6 of 18)
Reaction: 2 reduced ferredoxin + NADP+ + H+ = 2 oxidized ferredoxin + NADPH

Cofactors (continued):
- FAD (flavoprotein, analysis of specific interactions between FAD and the surrounding amino acids, overview); Rhodobacter capsulatus [Valle 2015]
- FAD (folded conformation, modeling of conformation of C4alpha polypeptide backbone and FAD, binding domain is N-terminal); Escherichia coli, Azotobacter vinelandii [Ceccarelli 2004]
- FAD (free FAD serves as an electron carrier); Pseudomonas putida [Yeom 2009a]
- FAD (in contrast to stromal reductase, the solubilized and purified membrane-bound enzyme contains no FAD); Spinacia oleracea [Suss 1979]
- FAD (involved in electron transfer in the reaction); Escherichia coli [Wan 2002]
- FAD (involved in reaction splitting a two-electron-reaction into 2 one-electron-reactions); Escherichia coli, Spinacia oleracea, Azotobacter vinelandii, Anabaena sp. [Medina 2004]
- FAD (noncovalently bound); Escherichia coli [Jarrett 2002]
- FAD (noncovalently bound prosthetic group); Escherichia coli, Spinacia oleracea, Pisum sativum, Zea mays, Rhodobacter capsulatus, Azotobacter vinelandii, Capsicum annuum, Anabaena sp., Cyanobacteria [Carrillo 2003]
- FAD (noncovalently bound prosthetic group, binding domain structure, ferredoxin binds to the concave region of the FAD domain); Zea mays [Carrillo 2003]
- FAD (noncovalently bound, the flavin can adopt three different redox forms as the oxidized quinone form FAD, the one-electron reduced semiquinone radical form FADHradical, and the fully reduced quinol form FADH2); Zea mays [Dumit 2010]
- FAD (one FAD molecule per enzyme molecule); Synechocystis sp. [Szczepaniak 2013]
- FAD (one molecule of noncovalently bound); Spinacia oleracea, Zea mays, Nicotiana tabacum, Arabidopsis thaliana [Benz 2010]
- FAD (prosthetic group, flavoenzyme); Anabaena sp. [Hermoso 2002]
- FAD (prosthetic group, tightly bound, can be released by heat denaturation); Rhodobacter capsulatus [Bittel 2003]
- FAD (reduction of the FAD moiety of phenylglyoxal-modified FNR by laser-generated 5-deazariboflavin semiquinone occurrs with a second-order rate constant 2.5fold smaller than that obtained for reduction of native FNR); Nostoc sp. [Medina 1992]
- FAD (structure contains two domains harboring FAD and NAD(P)H binding sites); Rhodobacter capsulatus [Nogues 2005]
- FAD (the high stability of the enzyme might be due to robust interactions between the FAD and the NADP+ domains of the protein); Leptospira interrogans [Catalano-Dupuy 2011]
- FAD (thermal denaturation confirms that BoFPR has FAD as cofactor); Brucella ovis [Perez-Amigot 2019]
- FAD noncovalently bound; Bacillus subtilis [Komori 2010a]
- Ferredoxin; Plasmodium falciparum, Chlorobaculum tepidum, Helianthus annuus, Spinacia oleracea, Triticum aestivum, Bacillus subtilis [Kimata-Ariga 2007, Muraki 2008, Talts 2007, Grzyb 2008, Seo 2015b]
- Ferredoxin ([2Fe2S] cluster containing, ferredoxin I and II, and ferredoxin I mutants, the latter lacking the Arg39-Glu28 residues being essential for efficient electron transfer between the cofactor and the enzyme, the Fd I Q39R/S28E mutant is unstable and rapidly loose the [2Fe2S] cluster, the mutant shows 5.5fold reduced electron transfer rates compared to Fd I, ferredoxin II mutant D64N is about half as efficient as cofactor as the wild-type ferredoxin I and II are); Equisetum arvense [Teshima 2003]
- Ferredoxin (activation of diaphorase and transhydrogenase); Spinacia oleracea [Zanetti 1980b]
- Ferredoxin (binding site structure, overview); Thermotoga maritima [Demmer 2015]
- flavin; Spinacia oleracea, Anabaena cylindrica, Chlorobaculum tepidum [Shin 1963, Rowell 1981, Zanetti 1980a, Seo 2016]
- flavin (flavoprotein); Raphanus sativus [Morigasaki 1990]
- FMN; Spinacia oleracea [Bojko 2003]
- FMN (activates. Vmax is 1.38 and 21.8 U/mg (at 70°C) in the absence and presence of 1 mM FMN); Sulfurisphaera tokodaii [Yan 2014]
- FMN (and FAD, ratio of FAD to FMN is 7.5 to 1); Synechocystis sp. [Sato 2011]
- FMN (free FMN serves as an electron carrier); Pseudomonas putida [Yeom 2009a]
- FMN (protein contains flavin mononucleotide instead of FAD); Hydrogenobacter thermophilus [Ikeda 2009]
- iron-sulfur centre; Arabidopsis thaliana, Brassica napus [Lintala 2014, Tewari 2014]
- NAD(P)+; Chlorobaculum tepidum [Muraki 2008]
- NAD(P)H (NADPH is absolutely preferred over NADH by the wild-type isozymes); Spinacia oleracea [Aliverti 2004]
- NAD+ (diaphorase activity, low activity with); Mycobacterium tuberculosis [Fischer 2002]
- NAD+ (enzyme reduces NADP+ and NAD+, specific for NADP+ reduction under physiological conditions); Spinacia oleracea [Shin 1971]
- NADH; Bacillus subtilis, Chlorobaculum tepidum [Ittarat 2021]
- NADH (diaphorase activity, low activity with); Mycobacterium tuberculosis [Fischer 2002]
- NADH (ratio NADPH/NADH is 49000); Escherichia coli, Pisum sativum [Musumeci 2011]
- NADH (specificity NADPH/NADH is 1600); Xanthomonas axonopodis [Tondo 2011]
- NADH (structure contains two domains harboring FAD and NAD(P)H binding sites); Rhodobacter capsulatus [Nogues 2005]
- NADH diaphorase activity; Anabaena sp. [Tejero 2003]
- NADP+; Spinacia oleracea, Escherichia coli, Bacillus subtilis, Synechococcus sp., Cyanophora paradoxa, Chlamydomonas reinhardtii, Rhodobacter capsulatus, Leptospira interrogans, Mycobacterium tuberculosis, Synechocystis sp., Azotobacter vinelandii, Synechococcus elongatus, Plasmodium falciparum, Pseudomonas aeruginosa, Pseudomonas putida, Helianthus annuus, Triticum aestivum, Arabidopsis thaliana, Chlorobaculum tepidum, Brassica napus, Zea mays, Synechocystis sp. PCC 6803, Agarophyton chilense, Trichormus variabilis, Pyrococcus furiosus, Xanthomonas citri pv. citri, Nostoc sp. PCC 7119 [Shin 1963, Wan 2002, Seo 2004, Gomez-Lojero 2003, Aliverti 2004, Ceccarelli 2004, Fischer 2002, Bittel 2003, Cassan 2005, Medina 2004, Nakajima 2002, Decottignies 2003, Kimata-Ariga 2007, Milani 2007, Wang 2007, Wang 2008, Nascimento 2007, Lee 2007b, Talts 2007, Grzyb 2008, Lintala 2007, Valle 2015, Seo 2015b, Seo 2016, Tewari 2014]
- NADP+; further papers [Kinoshita 2017, Soldano 2014, Kinoshita 2015, Yan 2015, Grzyb 2018, Vorphal 2017, Alcantara-Sanchez 2017, Nguyen 2017, Quaranta 2016, Omairi-Nasser 2014, Martinez-Julvez 2018, Mulo 2017, Mosebach 2017, Seo 2018, Hachiya 2016, Lehtimaeki 2014, Kozuleva 2016, Seo 2014, Boonma 2017]
- NADP+ (C-terminal binding domain); Escherichia coli, Azotobacter vinelandii, Anabaena sp. [Ceccarelli 2004]
- NADP+ (Kd value 0.222 mM, coenzyme docking occurrs through the 2'-P-AMP moiety); Rhodobacter capsulatus [Bortolotti 2009]
- NADP+ (binding and hydride transfer mechanism); Pisum sativum, Anabaena sp. [Nogues 2004]
- NADP+ (binding domain structure of the plant-type enzyme, binding mechanism); Cyanobacteria [Carrillo 2003]
- NADP+ (binding domain structure, binding mechanism); Zea mays, Capsicum annuum [Carrillo 2003]
- NADP+ (binding domain structure, binding mechanism, binding site structure and involved residues, overview); Spinacia oleracea, Pisum sativum [Carrillo 2003]
- NADP+ (binding domain structure, structure-function relationship); Spinacia oleracea, Pisum sativum, Zea mays, Capsicum annuum, Trichormus variabilis [Karplus 2004]
- NADP+ (binding mechanism); Rhodobacter capsulatus, Azotobacter vinelandii, Anabaena sp. [Carrillo 2003]
- NADP+ (binding mechanism, cofactor is tightly bound, binding site structure and involved residues, overview); Escherichia coli [Carrillo 2003]
- NADP+ (binding site structure, overview); Thermotoga maritima [Demmer 2015]
- NADP+ (binding structure, binding causes conformational changes in the enzyme and creation of a new binding pocket near the FAD binding site); Anabaena sp. [Hermoso 2002]
- NADP+ (enzyme reduces NADP+ and NAD+, specific for NADP+ reduction under physiological conditions); Spinacia oleracea [Shin 1971]
- NADP+ (interaction via Tyr314, binding site at the C-terminus); Spinacia oleracea [Ceccarelli 2004]
- NADP+ (interaction with the enzyme, complex structure, specificity-determining structures, overview); Spinacia oleracea, Anabaena sp. [Medina 2004]
- NADP+ (reductase is covalently cross linked to Azotobacter vinelandii flavodoxin); Trichormus variabilis [Pueyo 1989]
- NADP+ (requirement for NADPH); Raphanus sativus, Pisum sativum [Morigasaki 1990, Bowsher 1993]
- NADPH; Escherichia coli, Cyanophora paradoxa, Chlamydomonas reinhardtii, Rhodobacter capsulatus, Leptospira interrogans, Mycobacterium tuberculosis, Spinacia oleracea, Bacillus subtilis, Chlorobaculum tepidum [Wan 2002, Ceccarelli 2004, Fischer 2002, Bittel 2003, Grzyb 2003, Bojko 2003, Decottignies 2003, Takeda 2010, Catalano-Dupuy 2011, Valle 2015, Seo 2015b, Seo 2018, Ittarat 2021]
- NADPH (C-terminal binding domain); Escherichia coli, Azotobacter vinelandii, Anabaena sp. [Ceccarelli 2004]
- NADPH (binding and hydride transfer mechanism); Pisum sativum, Anabaena sp. [Nogues 2004]
- NADPH (binding domain structure of the plant-type enzyme, binding mechanism); Cyanobacteria [Carrillo 2003]
- NADPH (binding domain structure, binding mechanism); Zea mays, Capsicum annuum [Carrillo 2003]
- NADPH (binding domain structure, binding mechanism, binding site structure and involved residues, overview); Spinacia oleracea, Pisum sativum [Carrillo 2003]
- NADPH (binding domain structure, structure-function relationship); Spinacia oleracea, Pisum sativum, Zea mays, Capsicum annuum, Trichormus variabilis [Karplus 2004]
- NADPH (binding mechanism); Rhodobacter capsulatus, Azotobacter vinelandii, Anabaena sp. [Carrillo 2003]
- NADPH (binding mechanism, cofactor is tightly bound, binding site structure and involved residues, overview); Escherichia coli [Carrillo 2003]
- NADPH (binding site structure, overview); Thermotoga maritima [Demmer 2015]
- NADPH (dependent on); Arabidopsis thaliana [Koskela 2018]
- NADPH (interaction via Tyr314, binding site at the C-terminus); Spinacia oleracea [Ceccarelli 2004]
- NADPH (ratio NADPH/NADH is 49000); Escherichia coli, Pisum sativum [Musumeci 2011]
- NADPH (reverse reaction: preferred cofactor, poor activity with NADH); Bacillus subtilis [Seo 2004]
- NADPH (specificity NADPH/NADH is 1600); Xanthomonas axonopodis [Tondo 2011]
- NADPH (structure contains two domains harboring FAD and NAD(P)H binding sites); Rhodobacter capsulatus [Nogues 2005]
- NADPH diaphorase activity; Anabaena sp. [Tejero 2003]
- the coenzyme specificity determining structures are located in the 2'-phosphate NADP+ and pyrophosphate binding region of amino acid residues 155-160, 261-268, and S233, R224, R233, and Y235, coenzyme binding causes structural rearrangements of the protein backbone, binding and interaction mechanism with the enzyme, overview; Anabaena sp. [Tejero 2003]

Metals and ions:
- not inhibited by Zb2+; Synechocystis sp. PCC 6803 [Grzyb 2018]
- Cd2+ (Cd2+ weakly inhibits enzyme activity at low pH values); Synechocystis sp. PCC 6803 [Grzyb 2018]
- Cu2+ (Cu2+ inhibits enzyme activity at low pH values); Synechocystis sp. PCC 6803 [Grzyb 2018]
- Fe2+ (in iron-sulfur clusters); Thermotoga maritima [Demmer 2015]
- Fe2+ (in the iron-sulfur center of ferredoxin); Zea mays [Dumit 2010]
- Iron ([2Fe-2S] cluster); Plasmodium falciparum [Kimata-Ariga 2007]
- Iron (enzyme contains an [2Fe2S] cluster as prosthetic group involved in the reaction); Zea mays [Carrillo 2003]
- Mg2+; Synechocystis sp. [Cassan 2005]
- NaCl; Synechocystis sp. [Cassan 2005]
- NaCl (stimulation at 0.1 M); Spinacia oleracea [Bookjans 1978]
- NH4+ (activator of ferredoxin-NADP+ reductase); Spinacia oleracea [Zanetti 1980b]

References:
[Shin 1963] Shin, M.; Tagawa, K.; Arnon, D.I. Crystallization of ferredoxin-TPN reductase and its role in the photosynthetic apparatus of chloroplasts (1963), J. Biochem., 338, 84-96.
[Rowell 1981] Rowell, P.; Diez, J.; Apte, S.K.; Stewart, W.D.P. Molecular heterogeneity of ferredoxin:NADP+ oxidoreductase from the cyanobacterium Anabaena cylindrica (1981), Biochim. Biophys. Acta, 657, 507-516.
[Zanetti 1980a] Zanetti, G.; Arosio, P. Solubilization from spinach thylakoids of a higher molecular weight form of ferredoxin-NADP+ reductase (1980), FEBS Lett., 111, 373-376.
[Bookjans 1978] Bookjans, G.; San Pietro, A.; B๖ger, P. Resolution and reconstitution of spinach ferredoxin-NADP+ reductase (1978), Biochem. Biophys. Res. Commun., 80, 759-765.
[Morigasaki 1990] Morigasaki, S.; Takata, K.; Suzuki, T.; Wada, K. Purification and characterization of a ferredoxin-NADP+ oxidoreductase-like enzyme from radish root tissues (1990), Plant Physiol., 93, 896-901.
[Zanetti 1980b] Zanetti, G.; Curti, B. Ferredoxin-NADP+ oxidoreductase (1980), Methods Enzymol., 69, 250-255.
[Suss 1979] Suss, K.H. Isolation and partial characterization of membrane-bound ferredoxin-NADP+-reductase from chloroplasts (1979), FEBS Lett., 101, 305-310.
[Shin 1971] Shin, M. Ferredoxin-NADP reductase from spinach (1971), Methods Enzymol., 23, 440-447.
[Pueyo 1989] Pueyo, J.J.; Sancho, J.; Edmondson, D.E.; Gomez-Moreno, C. Preparation and properties of a cross-linked complex between ferredoxin-NADP+ reductase and flavodoxin (1989), Eur. J. Biochem., 183, 539-544.
[Bowsher 1993] Bowsher, C.G.; Dunbar, B.; Emes, M.J. The purification and properties of ferredoxin-NADP+ oxidoreductase from roots of Pisum sativum L. (1993), Protein Expr. Purif., 4, 512-518.
[Wan 2002] Wan, J.T.; Jarrett, J.T. Electron acceptor specificity of ferredoxin (flavodoxin):NADP+ oxidoreductase from Escherichia coli (2002), Arch. Biochem. Biophys., 406, 116-126.
[Seo 2004] Seo, D.; Kamino, K.; Inoue, K.; Sakurai, H. Purification and characterization of ferredoxin-NADP+ reductase encoded by Bacillus subtilis yumC (2004), Arch. Microbiol., 182, 80-89.
[Gomez-Lojero 2003] Gomez-Lojero, C.; Perez-Gomez, B.; Shen, G.; Schluchter, W.M.; Bryant, D.A. Interaction of ferredoxin:NADP+ oxidoreductase with phycobilisomes and phycobilisome substructures of the cyanobacterium Synechococcus sp. strain PCC 7002 (2003), Biochemistry, 42, 13800-13811.
[Nogues 2004] Nogues, I.; Tejero, J.; Hurley, J.K.; Paladini, D.; Frago, S.; Tollin, G.; Mayhew, S.G.; Gomez-Moreno, C.; Ceccarelli, E.A.; Carrillo, N.; Medina, M. Role of the C-terminal tyrosine of ferredoxin-nicotinamide adenine dinucleotide phosphate reductase in the electron transfer processes with its protein partners ferredoxin and flavodoxin (2004), Biochemistry, 43, 6127-6137.
[Aliverti 2004] Aliverti, A.; Pandini, V.; Zanetti, G. Domain exchange between isoforms of ferredoxin-NADP+ reductase produces a functional enzyme (2004), Biochim. Biophys. Acta, 1696, 93-101.
[Ceccarelli 2004] Ceccarelli, E.A.; Arakaki, A.K.; Cortez, N.; Carrillo, N. Functional plasticity and catalytic efficiency in plant and bacterial ferredoxin-NADP(H) reductases (2004), Biochim. Biophys. Acta, 1698, 155-165.
[Fischer 2002] Fischer, F.; Raimondi, D.; Aliverti, A.; Zanetti, G. Mycobacterium tuberculosis FprA, a novel bacterial NADPH-ferredoxin reductase (2002), Eur. J. Biochem., 269, 3005-3013.
[Carrillo 2003] Carrillo, N.; Ceccarelli, E.A. Open questions in ferredoxin-NADP+ reductase catalytic mechanism (2003), Eur. J. Biochem., 270, 1900-1915.
[Jarrett 2002] Jarrett, J.T.; Wan, J.T. Thermal inactivation of reduced ferredoxin (flavodoxin):NADP+ oxidoreductase from Escherichia coli (2002), FEBS Lett., 529, 237-242.
[Teshima 2003] Teshima, K.; Fujita, S.; Hirose, S.; Nishiyama, D.; Kurisu, G.; Kusunoki, M.; Kimata-Ariga, Y.; Hase, T. A ferredoxin Arg-Glu pair important for efficient electron transfer between ferredoxin and ferredoxin-NADP(+) reductase (2003), FEBS Lett., 546, 189-194.
[Bittel 2003] Bittel, C.; Tabares, L.C.; Armesto, M.; Carrillo, N.; Cortez, N. The oxidant-responsive diaphorase of Rhodobacter capsulatus is a ferredoxin (flavodoxin)-NADP(H) reductase (2003), FEBS Lett., 553, 408-412.
[Tejero 2003] Tejero, J.; Martinez-Julvez, M.; Mayoral, T.; Luquita, A.; Sanz-Aparicio, J.; Hermoso, J.A.; Hurley, J.K.; Tollin, G.; Gomez-Moreno, C.; Medina, M. Involvement of the pyrophosphate and the 2'-phosphate binding regions of ferredoxin-NADP+ reductase in coenzyme specificity (2003), J. Biol. Chem., 278, 49203-49214.
[Cassan 2005] Cassan, N.; Lagoutte, B.; Setif, P. Ferredoxin-NADP+ reductase. Kinetics of electron transfer, transient intermediates, and catalytic activities studied by flash-absorption spectroscopy with isolated photosystem I and ferredoxin (2005), J. Biol. Chem., 280, 25960-25972.
[Hermoso 2002] Hermoso, J.A.; Mayoral, T.; Faro, M.; Gomez-Moreno, C.; Sanz-Aparicio, J.; Medina, M. Mechanism of coenzyme recognition and binding revealed by crystal structure analysis of ferredoxin-NADP+ reductase complexed with NADP+ (2002), J. Mol. Biol., 319, 1133-1142.
[Medina 2004] Medina, M.; Gomez-Moreno, C. Interaction of ferredoxin-NADP+ reductase with its substrates: optimal interaction for efficient electron transfer (2004), Photosynth. Res., 79, 113-131.
[Karplus 2004] Karplus, P.A.; Faber, H.R. Structural aspects of plant ferredoxin: NADP(+) oxidoreductases (2004), Photosynth. Res., 81, 303-315.
[Grzyb 2003] Grzyb, J.; Bojko, M.; Wieckowski, S. Effects of amino and thiol group reagents on the ferredoxin:NADP+ oxidoreductase catalysed reduction of dibromothymoquinone (2003), Photosynthetica, 41, 627-630.
[Bojko 2003] Bojko, M.; Kruk, J.; Wieckowski, S. Plastoquinones are effectively reduced by ferredoxin:NADP+ oxidoreductase in the presence of sodium cholate micelles. Significance for cyclic electron transport and chlororespiration (2003), Phytochemistry, 64, 1055-1060.
[Nakajima 2002] Nakajima, M.; Sakamoto, T.; Wada, K. The complete purification and characterization of three forms of ferredoxin-NADP+ oxidoreductase from a thermophilic cyanobacterium Synechococcus elongatus (2002), Plant Cell Physiol., 43, 484-493.
[Decottignies 2003] Decottignies, P.; Flesch, V.; Gerard-Hirne, C.; Le Marechal, P. Role of positively charged residues in Chlamydomonas reinhardtii ferredoxin-NADP+-reductase (2003), Plant Physiol. Biochem., 41, 637-642.
[Nogues 2005] Nogues, I.; Perez-Dorado, I.; Frago, S.; Bittel, C.; Mayhew, S.G.; Gomez-Moreno, C.; Hermoso, J.A.; Medina, M.; Cortez, N.; Carrillo, N. The ferredoxin-NADP(H) reductase from Rhodobacter capsulatus: molecular structure and catalytic mechanism (2005), Biochemistry, 44, 11730-11740.
[Kimata-Ariga 2007] Kimata-Ariga, Y.; Kurisu, G.; Kusunoki, M.; Aoki, S.; Sato, D.; Kobayashi, T.; Kita, K.; Horii, T.; Hase, T. Cloning and characterization of ferredoxin and ferredoxin-NADP+ reductase from human malaria parasite (2007), J. Biochem., 141, 421-428.
[Milani 2007] Milani, M.; Balconi, E.; Aliverti, A.; Mastrangelo, E.; Seeber, F.; Bolognesi, M.; Zanetti, G. Ferredoxin-NADP(+) reductase from Plasmodium falciparum undergoes NADP(+)-dependent dimerization and inactivation: functional and crystallographic analysis (2007), J. Mol. Biol., 367, 501-513.
[Muraki 2008] Muraki, N.; Seo, D.; Shiba, T.; Sakurai, T.; Kurisu, G. Crystallization and preliminary X-ray studies of ferredoxin-NAD(P)+ reductase from Chlorobium tepidum (2008), Acta Crystallogr. Sect. F, 64, 186-189.
[Wang 2007] Wang, A.; Zeng, Y.; Han, H.; Weeratunga, S.; Morgan, B.N.; Moenne-Loccoz, P.; Schoenbrunn, E.; Rivera, M. Biochemical and structural characterization of Pseudomonas aeruginosa Bfd and FPR: ferredoxin NADP+ reductase and not ferredoxin is the redox partner of heme oxygenase under iron-starvation conditions (2007), Biochemistry, 46, 12198-12211.
[Wang 2008] Wang, A.; Rodriguez, J.C.; Han, H.; Schoenbrunn, E.; Rivera, M. X-ray crystallographic and solution state nuclear magnetic resonance spectroscopic investigations of NADP+ binding to ferredoxin NADP reductase from Pseudomonas aeruginosa (2008), Biochemistry, 47, 8080-8093.
[Nascimento 2007] Nascimento, A.S.; Catalano-Dupuy, D.L.; Bernardes, A.; Neto, M.d.e..O.; Santos, M.A.; Ceccarelli, E.A.; Polikarpov, I. Crystal structures of Leptospira interrogans FAD-containing ferredoxin-NADP+ reductase and its complex with NADP+ (2007), BMC Struct. Biol., 7, 69.
[Lee 2007b] Lee, Y.; Yeom, J.; Kang, Y.S.; Kim, J.; Sung, J.S.; Jeon, C.O.; Park, W. Molecular characterization of fprB (ferredoxin-NADP+ reductase) in Pseudomonas putida KT2440 (2007), J. Microbiol. Biotechnol., 17, 1504-1512.
[Talts 2007] Talts, E.; Oja, V.; Raemma, H.; Rasulov, B.; Anijalg, A.; Laisk, A. Dark inactivation of ferredoxin-NADP reductase and cyclic electron flow under far-red light in sunflower leaves (2007), Photosynth. Res., 94, 109-120.
[Grzyb 2008] Grzyb, J.; Malec, P.; Rumak, I.; Garstka, M.; Strzalka, K. Two isoforms of ferredoxin:NADP(+) oxidoreductase from wheat leaves: purification and initial biochemical characterization (2008), Photosynth. Res., 96, 99-112.
[Lintala 2007] Lintala, M.; Allahverdiyeva, Y.; Kidron, H.; Piippo, M.; Battchikova, N.; Suorsa, M.; Rintamaeki, E.; Salminen, T.A.; Aro, E.M.; Mulo, P. Structural and functional characterization of ferredoxin-NADP+-oxidoreductase using knock-out mutants of Arabidopsis (2007), Plant J., 49, 1041-1052.
[Ikeda 2009] Ikeda, T.; Nakamura, M.; Arai, H.; Ishii, M.; Igarashi, Y. Ferredoxin-NADP reductase from the thermophilic hydrogen-oxidizing bacterium, Hydrogenobacter thermophilus TK-6 (2009), FEMS Microbiol. Lett., 297, 124-130.
[Yeom 2009a] Yeom, J.; Jeon, C.O.; Madsen, E.L.; Park, W. Ferredoxin-NADP+ reductase from Pseudomonas putida functions as a ferric reductase (2009), J. Bacteriol., 191, 1472-1479.
[Komori 2010a] Komori, H.; Seo, D.; Sakurai, T.; Higuchi, Y. Crystallization and preliminary X-ray studies of ferredoxin-NADP+ oxidoreductase encoded by Bacillus subtilis yumC (2010), Acta Crystallogr. Sect. F, 66, 301-303.
[Dumit 2010] Dumit, V.I.; Essigke, T.; Cortez, N.; Ullmann, G.M. Mechanistic insights into ferredoxin-NADP(H) reductase catalysis involving the conserved glutamate in the active site (2010), J. Mol. Biol., 397, 814-825.
[Benz 2010] Benz, J.P.; Lintala, M.; Soll, J.; Mulo, P.; Boelter, B. A new concept for ferredoxin-NADP(H) oxidoreductase binding to plant thylakoids (2010), Trends Plant Sci., 15, 608-613.
[Takeda 2010] Takeda, K.; Sato, J.; Goto, K.; Fujita, T.; Watanabe, T.; Abo, M.; Yoshimura, E.; Nakagawa, J.; Abe, A.; Kawasaki, S.; Niimura, Y. Escherichia coli ferredoxin-NADP+ reductase and oxygen-insensitive nitroreductase are capable of functioning as ferric reductase and of driving the Fenton reaction (2010), Biometals, 23, 727-737.
[Sato 2011] Sato, J.; Takeda, K.; Nishiyama, R.; Watanabe, T.; Abo, M.; Yoshimura, E.; Nakagawa, J.; Abe, A.; Kawasaki, S.; Niimura, Y. Synechocystis ferredoxin-NADP+ oxidoreductase is capable of functioning as ferric reductase and of driving the Fenton reaction in the absence or presence of free flavin (2011), Biometals, 24, 311-321.
[Yan 2014] Yan, Z.; Nam, Y.W.; Fushinobu, S.; Wakagi, T. Sulfolobus tokodaii ST2133 is characterized as a thioredoxin reductase-like ferredoxin:NADP+ oxidoreductase (2014), Extremophiles, 18, 99-110.
[Musumeci 2011] Musumeci, M.A.; Botti, H.; Buschiazzo, A.; Ceccarelli, E.A. Swapping FAD binding motifs between plastidic and bacterial ferredoxin-NADP(H) reductases (2011), Biochemistry, 50, 2111-2122.
[Catalano-Dupuy 2011] Catalano-Dupuy, D.L.; Musumeci, M.A.; Lopez-Rivero, A.; Ceccarelli, E.A. A highly stable plastidic-type ferredoxin-NADP(H) reductase in the pathogenic bacterium Leptospira interrogans (2011), PLoS ONE, 6, e26736.
[Tondo 2011] Tondo, M.L.; Musumeci, M.A.; Delprato, M.L.; Ceccarelli, E.A.; Orellano, E.G. Structural-functional characterization and physiological significance of ferredoxin-NADP reductase from Xanthomonas axonopodis pv. citri (2011), PLoS ONE, 6, e27124.
[Bortolotti 2009] Bortolotti, A.; Perez-Dorado, I.; Goni, G.; Medina, M.; Hermoso, J.A.; Carrillo, N.; Cortez, N. Coenzyme binding and hydride transfer in Rhodobacter capsulatus ferredoxin/flavodoxin NADP(H) oxidoreductase (2009), Biochim. Biophys. Acta, 1794, 199-210.
[Medina 1992] Medina, M.; Gomez-Moreno, C.; Tollin, G. Effects of chemical modification of Anabaena flavodoxin and ferredoxin-NADP+ reductase on the kinetics of interprotein electron transfer reactions (1992), Eur. J. Biochem., 210, 577-583.
[Valle 2015] Valle, L.; Abatedaga, I.; Vieyra, F.E.; Bortolotti, A.; Cortez, N.; Borsarelli, C.D. Enhancement of photophysical and photosensitizing properties of flavin adenine dinucleotide by mutagenesis of the C-terminal extension of a bacterial flavodoxin reductase (2015), Chemphyschem, 16, 872-883 .
[Demmer 2015] Demmer, J.K.; Huang, H.; Wang, S.; Demmer, U.; Thauer, R.K.; Ermler, U. Insights into flavin-based electron bifurcation via the NADH-dependent reduced ferredoxin NADP oxidoreductase structure (2015), J. Biol. Chem., 290, 21985-21995 .
[Szczepaniak 2013] Szczepaniak, K.; Worch, R.; Grzyb, J. Ferredoxin NADP+ oxidoreductase in junction with CdSe/ZnS quantum dots Characteristics of an enzymatically active nanohybrid (2013), J. Phys. Condens. Matter, 25, 194162 .
[Lintala 2014] Lintala, M.; Schuck, N.; Thormählen, I.; Jungfer, A.; Weber, K.; Weber, A.; Geigenberger, P.; Soll, J.; Bölter, B.; Mulo, P. Arabidopsis tic62 trol mutant lacking thylakoid-bound ferredoxin-NADP+ oxidoreductase shows distinct metabolic phenotype (2014), Mol. Plant, 7, 45-57 .
[Seo 2015b] Seo, D.; Naito, H.; Nishimura, E.; Sakurai, T. Replacement of Tyr50 stacked on the si-face of the isoalloxazine ring of the flavin adenine dinucleotide prosthetic group modulates Bacillus subtilis ferredoxin-NADP+ oxidoreductase activity toward NADPH (2015), Photosynth. Res., 125, 321-328 .
[Seo 2016] Seo, D.; Kitashima, M.; Sakurai, T.; Inoue, K. Kinetics of NADP+/NADPH reduction-oxidation catalyzed by the ferredoxin-NAD(P)+ reductase from the green sulfur bacterium Chlorobaculum tepidum (2016), Photosynth. Res., 130, 479-489 .
[Tewari 2014] Tewari, R.; Satoh, M.; Kado, S.; Mishina, K.; Anma, M.; Enami, K.; Hanaoka, M.; Watanabe, M. Overproduction of stromal ferredoxin NADPH oxidoreductase in H2O2-accumulating Brassica napus leaf protoplasts (2014), Plant Mol. Biol., 86, 627-639 .
[Kinoshita 2017] Kinoshita, M.; Kim, J.Y.; Kume, S.; Lin, Y.; Mok, K.H.; Kataoka, Y.; Ishimori, K.; Markova, N.; Kurisu, G.; Hase, T.; Lee, Y.H. Energetic basis on interactions between ferredoxin and ferredoxin NADP+ reductase at varying physiological conditions (2017), Biochem. Biophys. Res. Commun., 482, 909-915 .
[Soldano 2014] Soldano, A.; Yao, H.; Rivera, M.; Ceccarelli, E.A.; Catalano-Dupuy, D.L. Heme-iron utilization by Leptospira interrogans requires a heme oxygenase and a plastidic-type ferredoxin-NADP+ reductase (2014), Biochim. Biophys. Acta, 1840, 3208-3217 .
[Kinoshita 2015] Kinoshita, M.; Kim, J.Y.; Kume, S.; Sakakibara, Y.; Sugiki, T.; Kojima, C.; Kurisu, G.; Ikegami, T.; Hase, T.; Kimata-Ariga, Y.; Lee, Y.H. Physicochemical nature of interfaces controlling ferredoxin NADP+ reductase activity through its interprotein interactions with ferredoxin (2015), Biochim. Biophys. Acta, 1847, 1200-1211 .
[Yan 2015] Yan, R.; Adinolfi, S.; Pastore, A. Ferredoxin, in conjunction with NADPH and ferredoxin-NADP reductase, transfers electrons to the IscS/IscU complex to promote iron-sulfur cluster assembly (2015), Biochim. Biophys. Acta, 1854, 1113-1117 .
[Grzyb 2018] Grzyb, J.; Gieczewska, K.; Labuz, J.; Sztatelman, O. Detailed characterization of Synechocystis PCC 6803 ferredoxin NADP+ oxidoreductase interaction with model membranes (2018), Biochim. Biophys. Acta, 1860, 281-291 .
[Vorphal 2017] Vorphal, M.A.; Bruna, C.; Wandersleben, T.; Dagnino-Leone, J.; Lobos-Gonzalez, F.; Uribe, E.; Martinez-Oyanedel, J.; Bunster, M. Molecular and functional characterization of ferredoxin NADP(H) oxidoreductase from Gracilaria chilensis and its complex with ferredoxin (2017), Biol. Res., 50, 39 .
[Alcantara-Sanchez 2017] Alcantara-Sanchez, F.; Leyva-Castillo, L.E.; Chagolla-Lopez, A.; Gonzalez de la Vara, L.; Gomez-Lojero, C. Distribution of isoforms of ferredoxin-NADP+ reductase (FNR) in cyanobacteria in two growth conditions (2017), Int. J. Biochem. Cell Biol., 85, 123-134 .
[Nguyen 2017] Nguyen, D.M.N.; Schut, G.J.; Zadvornyy, O.A.; Tokmina-Lukaszewska, M.; Poudel, S.; Lipscomb, G.L.; Adams, L.A.; Dinsmore, J.T.; Nixon, W.J.; Boyd, E.S.; Bothner, B.; Peters, J.W.; Adams, M.W.W. Two functionally distinct NADP+-dependent ferredoxin oxidoreductases maintain the primary redox balance of Pyrococcus furiosus (2017), J. Biol. Chem., 292, 14603-14616 .
[Quaranta 2016] Quaranta, A.; Lagoutte, B.; Frey, J.; Setif, P. Photoreduction of the ferredoxin/ferredoxin-NADP+-reductase complex by a linked ruthenium polypyridyl chromophore (2016), J. Photochem. Photobiol. B, 160, 347-354 .
[Omairi-Nasser 2014] Omairi-Nasser, A.; Galmozzi, C.V.; Latifi, A.; Muro-Pastor, M.I.; Ajlani, G. NtcA is responsible for accumulation of the small isoform of ferredoxin NADP oxidoreductase (2014), Microbiology, 160, 789-794 .
[Martinez-Julvez 2018] Martinez-Julvez, M.; Goñi, G.; Perez-Amigot, D.; Laplaza, R.; Ionescu, I.; Petrocelli, S.; Tondo, M.; Sancho, J.; Orellano, E.; Medina, M. Identification of inhibitors targeting ferredoxin-NADP+ reductase from the Xanthomonas citri subsp. citri phytopathogenic bacteria (2018), Molecules, 23, E19 .
[Mulo 2017] Mulo, P.; Medina, M. Interaction and electron transfer between ferredoxin-NADP+ oxidoreductase and its partners structural, functional, and physiological implications (2017), Photosynth. Res., 134, 265-280 .
[Mosebach 2017] Mosebach, L.; Heilmann, C.; Mutoh, R.; Gaebelein, P.; Steinbeck, J.; Happe, T.; Ikegami, T.; Hanke, G.; Kurisu, G.; Hippler, M. Association of ferredoxin NADP+ oxidoreductase with the photosynthetic apparatus modulates electron transfer in Chlamydomonas reinhardtii (2017), Photosynth. Res., 134, 291-306 .
[Seo 2018] Seo, D.; Asano, T. C-terminal residues of ferredoxin-NAD(P)+ reductase from Chlorobaculum tepidum are responsible for reaction dynamics in the hydride transfer and redox equilibria with NADP+/NADPH (2018), Photosynth. Res., 136, 275-290 .
[Koskela 2018] Koskela, M.M.; Dahlstroem, K.M.; Goni, G.; Lehtimaeki, N.; Nurmi, M.; Velazquez-Campoy, A.; Hanke, G.; Boelter, B.; Salminen, T.A.; Medina, M.; Mulo, P. Arabidopsis FNRL protein is an NADPH-dependent chloroplast oxidoreductase resembling bacterial ferredoxin-NADP+ reductases (2018), Physiol. Plant., 162, 177-190 .
[Hachiya 2016] Hachiya, T.; Ueda, N.; Kitagawa, M.; Hanke, G.; Suzuki, A.; Hase, T.; Sakakibara, H. Arabidopsis root-type ferredoxin NADP(H) oxidoreductase 2 is involved in detoxification of nitrite in roots (2016), Plant Cell Physiol., 57, 2440-2450 .
[Lehtimaeki 2014] Lehtimaeki, N.; Koskela, M.M.; Dahlstroem, K.M.; Pakula, E.; Lintala, M.; Scholz, M.; Hippler, M.; Hanke, G.T.; Rokka, A.; Battchikova, n.; salminen, t.a.; mulo, p. posttranslational modifications of ferredoxin-NADP+ oxidoreductase in Arabidopsis chloroplasts (2014), Plant Physiol., 166, 1764-1776 .
[Kozuleva 2016] Kozuleva, M.; Goss, T.; Twachtmann, M.; Rudi, K.; Trapka, J.; Selinski, J.; Ivanov, B.; Garapati, P.; Steinhoff, H.J.; Hase, T.; Scheibe, R.; Klare, J.P.; Hanke, G.T. Ferredoxin NADP(H) oxidoreductase abundance and location influences redox poise and stress tolerance (2016), Plant Physiol., 172, 1480-1493 .
[Seo 2014] Seo, D.; Asano, T.; Komori, H.; Sakurai, T. Role of the C-terminal extension stacked on the re-face of the isoalloxazine ring moiety of the flavin adenine dinucleotide prosthetic group in ferredoxin-NADP+ oxidoreductase from Bacillus subtilis (2014), Plant Physiol. Biochem., 81, 143-148 .
[Boonma 2017] Boonma, S.; Romsang, A.; Duang-Nkern, J.; Atichartpongkul, S.; Trinachartvanit, W.; Vattanaviboon, P.; Mongkolsuk, S. The FinR-regulated essential gene fprA, encoding ferredoxin NADP+ reductase Roles in superoxide-mediated stress protection and virulence of Pseudomonas aeruginosa (2017), PLoS ONE, 12, e0172071 .
[Ittarat 2021] Ittarat, W.; Sato, T.; Kitashima, M.; Sakurai, H.; Inoue, K.; Seo, D. Rubredoxin from the green sulfur bacterium Chlorobaculum tepidum donates a redox equivalent to the flavodiiron protein in an NAD(P)H dependent manner via ferredoxin-NAD(P)+ oxidoreductase (2021), Arch. Microbiol., 203, 799-808 .
[Perez-Amigot 2019] Perez-Amigot, D.; Taleb, V.; Boneta, S.; Anoz-Carbonell, E.; Sebastian, M.; Velazquez-Campoy, A.; Polo, V.; Martinez-Julvez, M.; Medina, M. Towards the competent conformation for catalysis in the ferredoxin-NADP+ reductase from the Brucella ovis pathogen (2019), Biochim. Biophys. Acta, 1860, 148058.